Protein: ADRB1 (adrenoceptor beta 1)
Species: Homo sapiens
Database: PhosphoSitePlus regulatory sites
Protein type: GPCR, family 1; Membrane protein, integral; Membrane protein, multi-pass; Receptor, GPCR
UniProt: P08588

Modified sites with a known effect (4):
- S312 phosphorylation: RAGKRRPsRLVALRE | domain 7tm_1 | function: receptor internalization, induced; molecular association, regulation; receptor desensitization, altered; receptor recycling, induced; intracellular localization; receptor recycling, altered | protein binding: DLG1 (induced) | note: ADRB1 sorting from endosomes to the plasma membrane | PMID 14990580; 16940053; 17170109; 24121510; 24324269; 27816670
- S461 phosphorylation: GAAADSDsSLDEPCR | function: receptor internalization, induced; molecular association, regulation; intracellular localization | protein binding: ARRB1 (induced) | note: beta-arrestin recruitment to the ADRB1 | PMID 28472170
- S462 phosphorylation: AAADSDSsLDEPCRP | function: receptor internalization, induced; molecular association, regulation; intracellular localization | protein binding: ARRB1 (induced) | note: beta-arrestin recruitment to the ADRB1 | PMID 28472170
- S475 phosphorylation: RPGFASEsKV_____ | function: receptor recycling, inhibited | PMID 24324269
